EC 1.8.1.9: thioredoxin-disulfide reductase (BRENDA) (part 1 of 22)
Synonyms: ApTR, AtNTRA, AtNTRB, CeTR2, DmTR, DmTrxR, DmTrxR-1, EC 1.6.4.5, EhTRXR, ferredoxin:thioredoxin reductase, FTR, general stress protein 35, GSP35, hemolysate thioredoxin reductase, hemolysate TR, hTrxR, HvNTR1, HvNTR2, L-TR, L-TrxR, More, MtNTRC, mTR3, multifunctional thioredoxin-glutathione reductase, NAD(P)H:paraquat oxidoreductase, NADP-linked thioredoxin reductase, NADP-thioredoxin reductase, NADP-thioredoxin reductase C, NADPH thioredoxin reductase, NADPH thioredoxin reductase C, NADPH-dependent thioredoxin reductase, NADPH-dependent thioredoxin reductase 2, NADPH-dependent thioredoxin reductase C, NADPH-dependent thioredoxin reductase I, NADPH-dependent thioredoxin reductase-1, NADPH-thioredoxin reductase, NADPH-Trx reductase, NADPH2:oxidized thioredoxin oxidoreductase, NTR, NTR2, NTRA, NTRAB, NTRC, reductase, thioredoxin, SEP1, taTrxR, TGR, thioredoxin glutathione reductase, thioredoxin h reductase, thioredoxin reductase, thioredoxin reductase (NADPH), thioredoxin reductase 1, thioredoxin reductase 2, thioredoxin reductase-1, thioredoxin reductase1, thioredoxin reductases, TR, TR1, TR2, TR3, TRase, TrR, Trr1, TRR2, Trx1, Trx3, TrxB, TrxB1, TrxB2, TrxR, TrxR-1(cyto), TrxR-1(mito), TrxR1, TrxR2, TrxRB3, TRXRD, TrxRh1, TrxRh2, TrxT, Txnrd1, TXNRD1-v3, Txnrd2, TXNRD3, TxrR-1
BRENDA pathways: glutathione metabolism; non-pathway related
KEGG pathways: Aminobenzoate degradation; Cysteine and methionine metabolism; Glutathione metabolism; Microbial metabolism in diverse environments; Selenocompound metabolism
MetaCyc pathways: 4-nitrophenol degradation I; glutathione-peroxide redox reactions; thioredoxin pathway

Protein:
- Escherichia coli, Bos taurus, Homo sapiens, Corynebacterium nephridii, Daucus carota, Allochromatium vinosum, Rattus norvegicus, Mus musculus, Triticum aestivum, Euglena gracilis, Saccharomyces cerevisiae, Plasmodium falciparum, Mycobacterium leprae, Anopheles gambiae, Drosophila melanogaster, Fasciola hepatica, Taenia crassiceps, Mycobacterium tuberculosis, Saccharolobus solfataricus, Deinococcus radiodurans, Caenorhabditis elegans, Thermus thermophilus, Thermus thermophilus HB8 / ATCC 27634 / DSM 579, Synechocystis sp., Helicobacter pylori, Aliarcobacter butzleri, Aliarcobacter butzleri RM4018, Thermoplasma acidophilum, Sus scrofa, Trichomonas vaginalis, Arabidopsis sp., Entamoeba histolytica, Bacteroides fragilis, Lactiplantibacillus plantarum, Arabidopsis thaliana, Hordeum vulgare, Schistosoma mansoni, Thermosynechococcus vestitus, Pseudomonas putida, Pseudomonas putida KT 2442, Staphylococcus aureus, Neisseria gonorrhoeae, Neisseria gonorrhoeae 1291, Saccharomyces cerevisiae W303-1A, Plasmodium berghei, Haemonchus contortus, Arabidopsis thaliana ecotype Col-0, Solanum lycopersicum, Thermotoga maritima, Thermotoga maritima DSM 3109, Deinococcus radiophilus, Deinococcus radiophilus ATCC 27603, Methanosarcina acetivorans, Nicotiana benthamiana, Pisum sativum, Pyricularia oryzae, Meleagris gallopavo, Staphylococcus aureus Newman [Williams 1976, Pigiet 1977, Lundström 1990, Schallreuter 1989a, McFarlan 1989, Schallreuter 1989b, Schallreuter 1989c, Schallreuter 1988, Russel 1985, Johnson 1987, Schallreuter 1986, O'Donnell 1985, Johnson 1984, Luthman 1982, Grankvist 1982, Holmgren 1980, Suske 1979, Munavalli 1975, Berglund 1975, Speranza 1973, Larsson 1973, Moore 1964, Lennon 1996, Oblong 1993, Wang 1996]
- further papers [Martinez-Galisteo 1995, Krnajski 2000, Tamura 1996, Arner 1995, Zhong 2000, Gilberger 1997, Nordberg 1998, Veine 1998, Gromer 2002, Van den Berg 2001, Reynolds 2000, Lundstroem-Ljung 1995, Watabe 1999, Wang 1998, Bauer 2003a, Rundlof 2004, Xia 2003, Bauer 2003b, Fernandes 2005, Maggioli 2004, Rendon 2004, Akif 2005, Oliveira 2005, Ruggiero 2005, Obiero 2006]
- further papers [Lacey 2006, Andricopulo 2006, Lu 2006, Cassidy 2006, Kato 2005, Urig 2006, Walters 2005, Fang 2006, Fang 2005, Turanov 2006, Gray 2007, Karunasinghe 2006, Powis 2006, Wang 2007, Omata 2006, Gustafsson 2007, Kaakoush 2007, Seyfried 2007, Cheng 2007, Eckenroth 2007b, Hernandez 2008, Hamill 2008, Hu 2007, Qiu 2008, Liu 2008]
- further papers [Zhang 2007, Yan 2007, Mentel 2008, Wang 2008, Meplan 2007, Stenbaek 2008, Arias 2007, Marzano 2007, Arias 2008, Moskovitz 2007, Lemarechal 2007, Trandafir 2007, Bacon 2007, Rocha 2007, Takahata 2008, Cumming 2007, Sordillo 2007, Flemer 2008, Peng 2008, Serrano 2007, Huber 2008, Zamudio 2007, Reichheld 2007, Hishiya 2008, Shahpiri 2008]
- further papers [Leitsch 2007, Anestal 2008, Lu 2007, Angelucci 2008, Sueoka 2009, Huang 2008, Lacey 2008, Conrad 2009, Arner 2009, Volonte 2009, Hishinuma 2008, Chew 2010, Ballal 2010, Potter 2009, Banerjee 2009, Greetham 2009, Kirchsteiger 2009, Perez-Ruiz 2009b, Hondal 2011, Tibodeau 2009, Liu 2009, Holmgren 2010, Turanov 2010a, Stoner 2009, Damdimopoulou 2009]

References:
[Williams 1976] Williams, C.H. Flavin-containing dehydrogenases (1976), The Enzymes, 3rd Ed. (Boyer, P. D. , ed. ), 13, 89-173.
[Pigiet 1977] Pigiet, V.P.; Conley, R.R. Purification of thioredoxin, thioredoxin reductase, and glutathione reductase by affinity chromatography (1977), J. Biol. Chem., 252, 6367-6372.
[Lundström 1990] Lundström, J.; Holmgren, A. Protein disulfide-isomerase is a substrate for thioredoxin reductase and has thioredoxin-like activity (1990), J. Biol. Chem., 265, 9114-9120.
[Schallreuter 1989a] Schallreuter, K.U.; Wood, J.M. Calcium regulates thioredoxin reductase in human metastatic melanoma (1989), Biochim. Biophys. Acta, 997, 242-247.
[McFarlan 1989] McFarlan, S.C.; Hogenkamp, H.P.C.; Eccleston, E.D.; Howard, J.B.; Fuchs, J.A. Purification, characterization and revised amino acid sequence of a second thioredoxin from Corynebacterium nephridii [published erratum appears in Eur J Biochem 1989 Apr 1;180(3):603] (1989), Eur. J. Biochem., 179, 389-398.
[Schallreuter 1989b] Schallreuter, K.U.; Pittelkow, M.R.; Wood, J.M. EF-Hands calcium binding regulates the thioredoxin reductase/thioredoxin electron transfer in human keratinocytes (1989), Biochem. Biophys. Res. Commun., 162, 1311-1316.
[Schallreuter 1989c] Schallreuter, K.U.; Wood, J.M. The stereospecific suicide inhibition of human melanoma thioredoxin reductase by 13-cis-retinoic acid (1989), Biochem. Biophys. Res. Commun., 160, 573-579.
[Schallreuter 1988] Schallreuter, K.U.; Wood, J.M. The activity and purification of membrane-associated thioredoxin reductase from human metastatic melanotic melanoma (1988), Biochim. Biophys. Acta, 967, 103-109.
[Russel 1985] Russel, M.; Model, P. Direct cloning of the trxB gene that encodes thioredoxin reductase (1985), J. Bacteriol., 163, 238-242.
[Johnson 1987] Johnson, T.C.; Cao, R.Q.; Kung, J.E.; Buchanan, B.B. Thioredoxin and NADP-thioredoxin reductase from cultured carrot cells (1987), Planta, 171, 321-331.
[Schallreuter 1986] Schallreuter, K.U.; Wood, J.M. The role of thioredoxin reductase in the reduction of free radicals at the surface of the epidermis (1986), Biochem. Biophys. Res. Commun., 136, 630-637.
[O'Donnell 1985] O'Donnell, M.E.; Williams, C.H. Reaction of both active site thiols of reduced thioredoxin reductase with N-ethylmaleimide (1985), Biochemistry, 24, 7617-7621.
[Johnson 1984] Johnson, T.C.; Crawford, N.A.; Buchanan, B.B. Thioredoxin system of the photosynthetic anaerobe Chromatium vinosum (1984), J. Bacteriol., 158, 1061-1069.
[Luthman 1982] Luthman, M.; Holmgren, A. Rat liver thioredoxin and thioredoxin reductase: purification and characterization (1982), Biochemistry, 21, 6628-6633.
[Grankvist 1982] Grankvist, K.; Holmgren, A.; Luthman, M.; Täljedal, I.B. Thioredoxin and thioredoxin reductase in pancreatic islets may participate in diabetogenic free-radical production (1982), Biochem. Biophys. Res. Commun., 107, 1412-1418.
[Holmgren 1980] Holmgren, A.; Lyckeborg, C. Enzymatic reduction of alloxan by thioredoxin and NADPH-thioredoxin reductase (1980), Proc. Natl. Acad. Sci. USA, 77, 5149-5152.
[Suske 1979] Suske, G.; Wagner, W.; Follmann, H. NADPH-dependent thioredoxin reductase and a new thioredoxinn from wheat (1979), Z. Naturforsch. C, 34, 214-221.
[Munavalli 1975] Munavalli, S.; Parker, D.V.; Hamilton, F.D. Identification of NADPH-thioredoxin reductase system in Euglena gracillis (1975), Proc. Natl. Acad. Sci. USA, 72, 4233-4237.
[Berglund 1975] Berglund, O.; Holmgren, A. Thioredoxin reductase-mediated hydrogen transfer from Escherichia coli thioredoxin-(SH)2 to phage T4 thioredoxin-S2 (1975), J. Biol. Chem., 250, 2778-2782.
[Speranza 1973] Speranza, M.L.; Ronchi, S.; Minchiotti, L. Purification and characterization of yeast thioredoxin reductase (1973), Biochim. Biophys. Acta, 327, 274-281.
[Larsson 1973] Larsson, A. Thioredoxin reductase from rat liver (1973), Eur. J. Biochem., 35, 346-349.
[Moore 1964] Moore, E.C.; Reichard, P.; Thelander, L. Enzymatic synthesis of desoxyribonucleotides. V. Purification and properties of thioredoxin reductase from Escherichia coli B (1964), J. Biol. Chem., 239, 3445-3452.
[Lennon 1996] Lennon, B.W.; Williams, C.H., Jr. Enzyme-monitored turnover of Escherichia coli thioredoxin reductase: insights for catalysis (1996), Biochemistry, 35, 4704-4712.
[Oblong 1993] Oblong, J.E.; Gasdaska, P.Y.; Sherrill, K.; Powis, G. Purification of human thioredoxin reductase: properties and characterization by absorption and circular dichroism spectroscopy (1993), Biochemistry, 32, 7271-7277.
[Wang 1996] Wang, P.F.; Veine, D.M.; Ahn, S.H.; Williams, C.H., Jr. A stable mixed disulfide between thioredoxin reductase and its substrate, thioredoxin: preparation and characterization (1996), Biochemistry, 35, 4812-4819.
[Martinez-Galisteo 1995] Martinez-Galisteo, E.; Padilla, C.A.; Holmgren, A.; Barcena, J.A. Characterization of mammalian thioredoxin reductase, thioredoxin and glutaredoxin by immunochemical methods (1995), Comp. Biochem. Physiol. B, 111, 17-25.
[Krnajski 2000] Krnajski, Z.; Gilberger, T.W.; Walter, R.D.; Muller, S. Intersubunit interactions in Plasmodium falciparum thioredoxin reductase (2000), J. Biol. Chem., 275, 40874-40878.
[Tamura 1996] Tamura, T.; Stadtman, T.C. A new selenoprotein from human lung adenocarcinoma cells: purification, properties, and thioredoxin reductase activity (1996), Proc. Natl. Acad. Sci. USA, 93, 1006-1011.
[Arner 1995] Arner, E.S.J.; Bjoernstedt, M.; Holmgren, A. 1-Chloro-2,4-dinitrobenzene is an irreversible inhibitor of human thioredoxin reductase. Loss of thioredoxin disulfide reductase activity is accompanied by a large increase in NADPH oxidase activity (1995), J. Biol. Chem., 270, 3479-3482.
[Zhong 2000] Zhong, L.; Holmgren, A. Essential role of selenium in the catalytic activities of mammalian thioredoxin reductase revealed by characterization of recombinant enzymes with selenocysteine mutations (2000), J. Biol. Chem., 275, 18121-18128.
[Gilberger 1997] Gilberger, T.W.; Walter, R.D.; Muller, S. Identification and characterization of the functional amino acids at the active site of the large thioredoxin reductase from Plasmodium falciparum (1997), J. Biol. Chem., 272, 29584-29589.
[Nordberg 1998] Nordberg, J.; Zhong, L.; Holmgren, A.; Arner, E.S.J. Mammalian thioredoxin reductase is irreversibly inhibited by dinitrohalobenzenes by alkylation of both the redox active selenocysteine and its neighboring cysteine residue (1998), J. Biol. Chem., 273, 10835-10842.
[Veine 1998] Veine, D.M.; Mulrooney, S.B.; Wang, P.F.; Williams, C.H., Jr. Formation and properties of mixed disulfides between thioredoxin reductase from Escherichia coli and thioredoxin: evidence that cysteine-138 functions to initiate dithiol-disulfide interchange and to accept the reducing equivalent from reduced flavin (1998), Protein Sci., 7, 1441-1450.
[Gromer 2002] Gromer, S.; Gross, J.H. Methylseleninate is a substrate rather than an inhibitor of mammalian thioredoxin reductase: implications for the antitumor effects of selenium (2002), J. Biol. Chem., 277, 9701-9706.
[Van den Berg 2001] Van den Berg, P.A.W.; Mulrooney, S.B.; Gobets, B.; van Stokkum, I.H.M.; van Hoek, A.; Williams, C.H., Jr.; Visser, A.J.W.G. Exploring the conformational equilibrium of E. coli thioredoxin reductase: characterization of two catalytically important states by ultrafast flavin fluorescence spectroscopy (2001), Protein Sci., 10, 2037-2049.
[Reynolds 2000] Reynolds, C.M.; Poole, L.B. Attachment of the N-terminal domain of Salmonella typhimurium AhpF to Escherichia coli thioredoxin reductase confers AhpC reductase activity but does not affect thioredoxin reductase activity (2000), Biochemistry, 39, 8859-8869.
[Lundstroem-Ljung 1995] Lundstroem-Ljung, J.; Birnbach, U.; Rupp, K.; Soeling, H.D.; Holmgren, A. Two resident ER-proteins, CaBP1 and CaBP2, with thioredoxin domains, are substrates for thioredoxin reductase: comparison with protein disulfide isomerase (1995), FEBS Lett., 357, 305-308.
[Watabe 1999] Watabe, S.; Makino, Y.; Ogawa, K.; Hiroi, T.; Yamamoto, Y.; Takahashi, S.Y. Mitochondrial thioredoxin reductase in bovine adrenal cortex its purification, properties, nucleotide/amino acid sequences, and identification of selenocysteine (1999), Eur. J. Biochem., 264, 74-84.
[Wang 1998] Wang, P.F.; Marcinkeviciene, J.; Williams, C.H., Jr.; Blanchard, J.S. Thioredoxin Reductase-Thioredoxin Fusion Enzyme from Mycobacterium leprae: Comparison with the Separately Expressed Thioredoxin Reductase (1998), Biochemistry, 37, 16378-16389.
[Bauer 2003a] Bauer, H.; Gromer, S.; Urbani, A.; Schnölzer, M.; Schirmer, R.H.; Müller, H.M. Thioredoxin reductase from the malaria mosquito Anopheles gambiae (2003), Eur. J. Biochem., 270, 4272-4281.
[Rundlof 2004] Rundlof, A.K.; Janard, M.; Miranda-Vizuete, A.; Arner, E.S.J. Evidence for intriguingly complex transcription of human thioredoxin reductase 1 (2004), Free Radic. Biol. Med., 36, 641-656.
[Xia 2003] Xia, L.; Nordman, T.; Olsson, J.M.; Damdimopoulos, A.; Bjorkhem-Bergman, L.; Nalvarte, I.; Eriksson, L.C.; Arner, E.S.; Spyrou, G.; Bjornstedt, M. The mammalian cytosolic selenoenzyme thioredoxin reductase reduces ubiquinone. A novel mechanism for defense against oxidative stress (2003), J. Biol. Chem., 278, 2141-2146.
[Bauer 2003b] Bauer, H.; Massey, V.; Arscott, L.D.; Schirmer, R.H.; Ballou, D.P.; Williams, C.H., Jr. The mechanism of high Mr thioredoxin reductase from Drosophila melanogaster (2003), J. Biol. Chem., 278, 33020-33028.
[Fernandes 2005] Fernandes, A.P.; Fladvad, M.; Berndt, C.; Andresen, C.; Lillig, C.H.; Neubauer, P.; Sunnerhagen, M.; Holmgren, A.; Vlamis-Gardikas, A. A novel monothiol glutaredoxin (GRX4) from Escherichia coli can serve as a substrate for thioredoxin reductase (2005), J. Biol. Chem., 280, 24544-24552.
[Maggioli 2004] Maggioli, G.; Piacenza, L.; Carambula, B.; Carmona, C. Purification, characterization, and immunolocalization of a thioredoxin reductase from adult (2004), J. Parasitol., 90, 205-211.
[Rendon 2004] Rendon, J.L.; del Arenal, I.P.; Guevara-Flores, A.; Uribe, A.; Plancarte, A.; Mendoza-Hernandez, G. Purification, characterization and kinetic properties of the multifunctional thioredoxin-glutathione reductase from Taenia crassiceps metacestode (cysticerci) (2004), Mol. Biochem. Parasitol., 133, 61-69.
[Akif 2005] Akif, M.; Suhre, K.; Verma, C.; Mande, S.C. Conformational flexibility of Mycobacterium tuberculosis thioredoxin reductase: crystal structure and normal-mode analysis (2005), Acta Crystallogr. Sect. D, D61, 1603-1611.
[Oliveira 2005] Oliveira, M.A.; Discola, K.F.; Alves, S.V.; Barbosa, J.A.; Medrano, F.J.; Netto, L.E.; Guimaraes, B.G. Crystallization and preliminary X-ray diffraction analysis of NADPH-dependent thioredoxin reductase I from Saccharomyces cerevisiae (2005), Acta Crystallogr. Sect. F, 61, 387-390.
[Ruggiero 2005] Ruggiero, A.; Ruocco, M.R.; Grimaldi, P.; Arcari, P.; Masullo, M.; Zagari, A.; Vitagliano, L. Crystallization and preliminary X-ray crystallographic analysis of Sulfolobus solfataricus thioredoxin reductase (2005), Acta Crystallogr. Sect. F, 61, 906-909.
[Obiero 2006] Obiero, J.; Bonderoff, S.A.; Goertzen, M.M.; Sanders, D.A. Expression, purification, crystallization and preliminary X-ray crystallographic studies of Deinococcus radiodurans thioredoxin reductase (2006), Acta Crystallogr. Sect. F, 62, 757-760.
[Lacey 2006] Lacey, B.M.; Hondal, R.J. Characterization of mitochondrial thioredoxin reductase from C. elegans (2006), Biochem. Biophys. Res. Commun., 346, 629-636.
[Andricopulo 2006] Andricopulo, A.D.; Akoachere, M.B.; Krogh, R.; Nickel, C.; McLeish, M.J.; Kenyon, G.L.; Arscott, L.D.; Williams, C.H.; Davioud-Charvet, E.; Becker, K. Specific inhibitors of Plasmodium falciparum thioredoxin reductase as potential antimalarial agents (2006), Bioorg. Med. Chem. Lett., 16, 2283-2292.
[Lu 2006] Lu, J.; Papp, L.V.; Fang, J.; Rodriguez-Nieto, S.; Zhivotovsky, B.; Holmgren, A. Inhibition of Mammalian thioredoxin reductase by some flavonoids: implications for myricetin and quercetin anticancer activity (2006), Cancer Res., 66, 4410-4418.
[Cassidy 2006] Cassidy, P.B.; Edes, K.; Nelson, C.C.; Parsawar, K.; Fitzpatrick, F.A.; Moos, P.J. Thioredoxin reductase is required for the inactivation of tumor suppressor p53 and for apoptosis induced by endogenous electrophiles (2006), Carcinogenesis, 27, 2538-2549.
[Kato 2005] Kato, M.; Yamamoto, H.; Okamura, T.A.; Maoka, N.; Masui, R.; Kuramitsu, S.; Ueyama, N. Inhibition of Thermus thermophilus HB8 thioredoxin activity by platinum(II) (2005), Dalton Trans., 2005, 1023-1026.
[Urig 2006] Urig, S.; Lieske, J.; Fritz-Wolf, K.; Irmler, A.; Becker, K. Truncated mutants of human thioredoxin reductase 1 do not exhibit glutathione reductase activity (2006), FEBS Lett., 580, 3595-3600.
[Walters 2005] Walters, E.M.; Garcia-Serres, R.; Jameson, G.N.; Glauser, D.A.; Bourquin, F.; Manieri, W.; Schuermann, P.; Johnson, M.K.; Huynh, B.H. Spectroscopic characterization of site-specific [Fe(4)S(4)] cluster chemistry in ferredoxin:thioredoxin reductase: implications for the catalytic mechanism (2005), J. Am. Chem. Soc., 127, 9612-9624.
[Fang 2006] Fang, J.; Holmgren, A. Inhibition of thioredoxin and thioredoxin reductase by 4-hydroxy-2-nonenal in vitro and in vivo (2006), J. Am. Chem. Soc., 128, 1879-1885.
[Fang 2005] Fang, J.; Lu, J.; Holmgren, A. Thioredoxin reductase is irreversibly modified by curcumin: a novel molecular mechanism for its anticancer activity (2005), J. Biol. Chem., 280, 25284-25290.
[Turanov 2006] Turanov, A.A.; Su, D.; Gladyshev, V.N. Characterization of alternative cytosolic forms and cellular targets of mouse mitochondrial thioredoxin reductase (2006), J. Biol. Chem., 281, 22953-22963.
[Gray 2007] Gray, J.P.; Heck, D.E.; Mishin, V.; Smith, P.J.; Hong, J.Y.; Thiruchelvam, M.; Cory-Slechta, D.A.; Laskin, D.L.; Laskin, J.D. Paraquat increases cyanide-insensitive respiration in murine lung epithelial cells by activating an NAD(P)H: paraquat oxidoreductase: Identification of the enzyme as thioredoxin reductase (2007), J. Biol. Chem., 282, 7939-7949.
[Karunasinghe 2006] Karunasinghe, N.; Ferguson, L.R.; Tuckey, J.; Masters, J. Hemolysate thioredoxin reductase and glutathione peroxidase activities correlate with serum selenium in a group of New Zealand men at high prostate cancer risk (2006), J. Nutr., 136, 2232-2235.
[Powis 2006] Powis, G.; Wipf, P.; Lynch, S.M.; Birmingham, A.; Kirkpatrick, D.L. Molecular pharmacology and antitumor activity of palmarumycin-based inhibitors of thioredoxin reductase (2006), Mol. Cancer Ther., 5, 630-636.
[Wang 2007] Wang, X.; Zhang, J.; Xu, T. Cyclophosphamide as a potent inhibitor of tumor thioredoxin reductase in vivo (2007), Toxicol. Appl. Pharmacol., 218, 88-95.
[Omata 2006] Omata, Y.; Folan, M.; Shaw, M.; Messer, R.L.; Lockwood, P.E.; Hobbs, D.; Bouillaguet, S.; Sano, H.; Lewis, J.B.; Wataha, J.C. Sublethal concentrations of diverse gold compounds inhibit mammalian cytosolic thioredoxin reductase (TrxR1) (2006), Toxicol. In Vitro, 20, 882-890.
[Gustafsson 2007] Gustafsson, T.N.; Sandalova, T.; Lu, J.; Holmgren, A.; Schneider, G. High-resolution structures of oxidized and reduced thioredoxin reductase from Helicobacter pylori (2007), Acta Crystallogr. Sect. D, 63, 833-843.
[Kaakoush 2007] Kaakoush, N.O.; Sterzenbach, T.; Miller, W.G.; Suerbaum, S.; Mendz, G.L. Identification of disulfide reductases in Campylobacterales: a bioinformatics investigation (2007), Antonie van Leeuwenhoek, 92, 429-441.
[Seyfried 2007] Seyfried, J.; Wuellner, U. Inhibition of thioredoxin reductase induces apoptosis in neuronal cell lines: role of glutathione and the MKK4/JNK pathway (2007), Biochem. Biophys. Res. Commun., 359, 759-764.
[Cheng 2007] Cheng, Z.; Arscott, L.D.; Ballou, D.P.; Williams, C.H. The relationship of the redox potentials of thioredoxin and thioredoxin reductase from Drosophila melanogaster to the enzymatic mechanism: reduced thioredoxin is the reductant of glutathione in Drosophila (2007), Biochemistry, 46, 7875-7885.
[Eckenroth 2007b] Eckenroth, B.E.; Lacey, B.M.; Lothrop, A.P.; Harris, K.M.; Hondal, R.J. Investigation of the C-terminal redox center of high-Mr thioredoxin reductase by protein engineering and semisynthesis (2007), Biochemistry, 46, 9472-9483.
[Hernandez 2008] Hernandez, H.H.; Jaquez, O.A.; Hamill, M.J.; Elliott, S.J.; Drennan, C.L. Thioredoxin Reductase from Thermoplasma acidophilum: A New Twist on Redox Regulation (2008), Biochemistry, 47, 9728-9737.
[Hamill 2008] Hamill, M.J.; Chobot, S.E.; Hernandez, H.H.; Drennan, C.L.; Elliott, S.J. Direct electrochemical analyses of a thermophilic thioredoxin reductase: interplay between conformational change and redox chemistry (2008), Biochemistry, 47, 9738-9746.
[Hu 2007] Hu, Y.; Urig, S.; Koncarevic, S.; Wu, X.; Fischer, M.; Rahlfs, S.; Mersch-Sundermann, V.; Becker, K. Glutathione- and thioredoxin-related enzymes are modulated by sulfur-containing chemopreventive agents (2007), Biol. Chem., 388, 1069-1081.
[Qiu 2008] Qiu, X.; Liu, Z.; Shao, W.Y.; Liu, X.; Jing, D.P.; Yu, Y.J.; An, L.K.; Huang, S.L.; Bu, X.Z.; Huang, Z.S.; Gu, L.Q. Synthesis and evaluation of curcumin analogues as potential thioredoxin reductase inhibitors (2008), Bioorg. Med. Chem., 16, 8035-8041.
[Liu 2008] Liu, Z.; Du, Z.Y.; Huang, Z.S.; Lee, K.S.; Gu, L.Q. Inhibition of thioredoxin reductase by curcumin analogs (2008), Biosci. Biotechnol. Biochem., 72, 2214-2218.
[Zhang 2007] Zhang, Y.; Shen, X. Heat shock protein 27 protects L929 cells from cisplatin-induced apoptosis by enhancing Akt activation and abating suppression of thioredoxin reductase activity (2007), Clin. Cancer Res., 13, 2855-2864.
[Yan 2007] Yan, H.; Harding, J.J.; Xing, K.; Lou, M.F. Revival of glutathione reductase in human cataractous and clear lens extracts by thioredoxin and thioredoxin reductase, in conjunction with alpha-crystallin or thioltransferase (2007), Curr. Eye Res., 32, 455-463.
[Mentel 2008] Mentel, M.; Zimorski, V.; Haferkamp, P.; Martin, W.; Henze, K. Protein import into hydrogenosomes of Trichomonas vaginalis involves both N-terminal and internal targeting signals - a case study of thioredoxin reductases (2008), Eukaryot. Cell, 7, 1750-1757.
[Wang 2008] Wang, X.; Zhang, J.; Xu, T. Thioredoxin reductase inactivation as a pivotal mechanism of ifosfamide in cancer therapy (2008), Eur. J. Pharmacol., 579, 66-73.
[Meplan 2007] Meplan, C.; Crosley, L.K.; Nicol, F.; Beckett, G.J.; Howie, A.F.; Hill, K.E.; Horgan, G.; Mathers, J.C.; Arthur, J.R.; Hesketh, J.E. Genetic polymorphisms in the human selenoprotein P gene determine the response of selenoprotein markers to selenium supplementation in a gender-specific manner (the SELGEN study) (2007), FASEB J., 21, 3063-3074.
[Stenbaek 2008] Stenbaek, A.; Hansson, A.; Wulff, R.P.; Hansson, M.; Dietz, K.J.; Jensen, P.E. NADPH-dependent thioredoxin reductase and 2-Cys peroxiredoxins are needed for the protection of Mg-protoporphyrin monomethyl ester cyclase (2008), FEBS Lett., 582, 2773-2778.
[Arias 2007] Arias, D.G.; Gutierrez, C.E.; Iglesias, A.A.; Guerrero, S.A. Thioredoxin-linked metabolism in Entamoeba histolytica (2007), Free Radic. Biol. Med., 42, 1496-1505.
[Marzano 2007] Marzano, C.; Gandin, V.; Folda, A.; Scutari, G.; Bindoli, A.; Rigobello, M.P. Inhibition of thioredoxin reductase by auranofin induces apoptosis in cisplatin-resistant human ovarian cancer cells (2007), Free Radic. Biol. Med., 42, 872-881.
[Arias 2008] Arias, D.G.; Carranza, P.G.; Lujan, H.D.; Iglesias, A.A.; Guerrero, S.A. Immunolocalization and enzymatic functional characterization of the thioredoxin system in Entamoeba histolytica (2008), Free Radic. Biol. Med., 45, 32-39.
[Moskovitz 2007] Moskovitz, J. Prolonged selenium-deficient diet in MsrA knockout mice causes enhanced oxidative modification to proteins and affects the levels of antioxidant enzymes in a tissue-specific manner (2007), Free Radic. Res., 41, 162-171.
[Lemarechal 2007] Lemarechal, H.; Anract, P.; Beaudeux, J.L.; Bonnefont-Rousselot, D.; Ekindjian, O.G.; Borderie, D. Impairment of thioredoxin reductase activity by oxidative stress in human rheumatoid synoviocytes (2007), Free Radic. Res., 41, 688-698.
[Trandafir 2007] Trandafir, F.; Hoogewijs, D.; Altieri, F.; Rivetti di Val Cervo, P.; Ramser, K.; Van Doorslaer, S.; Vanfleteren, J.R.; Moens, L.; Dewilde, S. Neuroglobin and cytoglobin as potential enzyme or substrate (2007), Gene, 398, 103-113.
[Bacon 2007] Bacon, J.R.; Plumb, G.W.; Howie, A.F.; Beckett, G.J.; Wang, W.; Bao, Y. Dual action of sulforaphane in the regulation of thioredoxin reductase and thioredoxin in human HepG2 and Caco-2 cells (2007), J. Agric. Food Chem., 55, 1170-1176.
[Rocha 2007] Rocha, E.R.; Tzianabos, A.O.; Smith, C.J. Thioredoxin reductase is essential for thiol/disulfide redox control and oxidative stress survival of the anaerobe Bacteroides fragilis (2007), J. Bacteriol., 189, 8015-8023.
[Takahata 2008] Takahata, M.; Tamura, T.; Abe, K.; Mihara, H.; Kurokawa, S.; Yamamoto, Y.; Nakano, R.; Esaki, N.; Inagaki, K. Selenite assimilation into formate dehydrogenase H depends on thioredoxin reductase in Escherichia coli (2008), J. Biochem., 143, 467-473.
[Cumming 2007] Cumming, R.C.; Dargusch, R.; Fischer, W.H.; Schubert, D. Increase in expression levels and resistance to sulfhydryl oxidation of peroxiredoxin isoforms in amyloid beta-resistant nerve cells (2007), J. Biol. Chem., 282, 30523-30534.
[Sordillo 2007] Sordillo, L.M.; OBoyle, N.; Gandy, J.C.; Corl, C.M.; Hamilton, E. Shifts in thioredoxin reductase activity and oxidant status in mononuclear cells obtained from transition dairy cattle (2007), J. Dairy Sci., 90, 1186-1192.
[Flemer 2008] Flemer, S.; Lacey, B.M.; Hondal, R.J. Synthesis of peptide substrates for mammalian thioredoxin reductase (2008), J. Pept. Sci., 14, 637-647.
[Peng 2008] Peng, Z.F.; Lan, L.X.; Zhao, F.; Li, J.; Tan, Q.; Yin, H.W.; Zeng, H.H. A novel thioredoxin reductase inhibitor inhibits cell growth and induces apoptosis in HL-60 and K562 cells (2008), J. Zhejiang Univ. Sci. B, 9, 16-21.
[Serrano 2007] Serrano, L.M.; Molenaar, D.; Wels, M.; Teusink, B.; Bron, P.A.; de Vos, W.M.; Smid, E.J. Thioredoxin reductase is a key factor in the oxidative stress response of Lactobacillus plantarum WCFS1 (2007), Microb. Cell Fact., 6, 29.
[Huber 2008] Huber, K.; Patel, P.; Zhang, L.; Evans, H.; Westwell, A.D.; Fischer, P.M.; Chan, S.; Martin, S. 2-[(1-methylpropyl)dithio]-1H-imidazole inhibits tubulin polymerization through cysteine oxidation (2008), Mol. Cancer Ther., 7, 143-151.
[Zamudio 2007] Zamudio, S.; Kovalenko, O.; Vanderlelie, J.; Illsley, N.P.; Heller, D.; Belliappa, S.; Perkins, A.V. Chronic hypoxia in vivo reduces placental oxidative stress (2007), Placenta, 28, 846-853.
[Reichheld 2007] Reichheld, J.P.; Khafif, M.; Riondet, C.; Droux, M.; Bonnard, G.; Meyer, Y. Inactivation of thioredoxin reductases reveals a complex interplay between thioredoxin and glutathione pathways in Arabidopsis development (2007), Plant Cell, 19, 1851-1865.
[Hishiya 2008] Hishiya, S.; Hatakeyama, W.; Mizota, Y.; Hosoya-Matsuda, N.; Motohashi, K.; Ikeuchi, M.; Hisabori, T. Binary reducing equivalent pathways using NADPH-thioredoxin reductase and ferredoxin-thioredoxin reductase in the cyanobacterium Synechocystis sp. strain PCC 6803 (2008), Plant Cell Physiol., 49, 11-18.
[Shahpiri 2008] Shahpiri, A.; Svensson, B.; Finnie, C. The NADPH-dependent thioredoxin reductase/thioredoxin system in germinating barley seeds: gene expression, protein profiles, and interactions between isoforms of thioredoxin h and thioredoxin reductase (2008), Plant Physiol., 146, 789-799.
[Leitsch 2007] Leitsch, D.; Kolarich, D.; Wilson, I.B.; Altmann, F.; Duchene, M. Nitroimidazole action in Entamoeba histolytica: a central role for thioredoxin reductase (2007), PLoS Biol., 5, e211.
[Anestal 2008] Anestal, K.; Prast-Nielsen, S.; Cenas, N.; Arner, E.S. Cell death by SecTRAPs: thioredoxin reductase as a prooxidant killer of cells (2008), PLoS ONE, 3, e1846.
[Lu 2007] Lu, J.; Chew, E.H.; Holmgren, A. Targeting thioredoxin reductase is a basis for cancer therapy by arsenic trioxide (2007), Proc. Natl. Acad. Sci. USA, 104, 12288-12293.
[Angelucci 2008] Angelucci, F.; Miele, A.E.; Boumis, G.; Dimastrogiovanni, D.; Brunori, M.; Bellelli, A. Glutathione reductase and thioredoxin reductase at the crossroad: the structure of Schistosoma mansoni thioredoxin glutathione reductase (2008), Proteins, 72, 936-945.
[Sueoka 2009] Sueoka, K.; Yamazaki, T.; Hiyama, T.; Nakamoto, H. The NADPH thioredoxin reductase C functions as an electron donor to 2-Cys peroxiredoxin in a thermophilic cyanobacterium Thermosynechococcus elongatus BP-1 (2009), Biochem. Biophys. Res. Commun., 380, 520-524.
[Huang 2008] Huang, H.H.; Arscott, L.D.; Ballou, D.P.; Williams, C.H. Function of Glu-469 in the acid-base catalysis of thioredoxin reductase from Drosophila melanogaster (2008), Biochemistry, 47, 12769-12776.
[Lacey 2008] Lacey, B.M.; Eckenroth, B.E.; Flemer, S.; Hondal, R.J. Selenium in thioredoxin reductase: a mechanistic perspective (2008), Biochemistry, 47, 12810-12821.
[Conrad 2009] Conrad, M. Transgenic mouse models for the vital selenoenzymes cytosolic thioredoxin reductase, mitochondrial thioredoxin reductase and glutathione peroxidase 4 (2009), Biochim. Biophys. Acta, 1790, 1575-1585.
[Arner 2009] Arner, E.S. Focus on mammalian thioredoxin reductases--important selenoproteins with versatile functions (2009), Biochim. Biophys. Acta, 1790, 495-526.
[Volonte 2009] Volonte, D.; Galbiati, F. Inhibition of thioredoxin reductase 1 by caveolin 1 promotes stress-induced premature senescence (2009), EMBO Rep., 10, 1334-1340.
[Hishinuma 2008] Hishinuma, S.; Ohtsu, I.; Fujimura, M.; Fukumori, F. OxyR is involved in the expression of thioredoxin reductase TrxB in Pseudomonas putida (2008), FEMS Microbiol. Lett., 289, 138-145.
[Chew 2010] Chew, E.H.; Nagle, A.A.; Zhang, Y.; Scarmagnani, S.; Palaniappan, P.; Bradshaw, T.D.; Holmgren, A.; Westwell, A.D. Cinnamaldehydes inhibit thioredoxin reductase and induce Nrf2: potential candidates for cancer therapy and chemoprevention (2010), Free Radic. Biol. Med., 48, 98-111.
[Ballal 2010] Ballal, A.; Manna, A.C. Control of thioredoxin reductase (trxB) transcription by SarA in Staphylococcus aureus (2010), J. Bacteriol., 192, 336-345.
[Potter 2009] Potter, A.J.; Kidd, S.P.; Edwards, J.L.; Falsetta, M.L.; Apicella, M.A.; Jennings, M.P.; McEwan, A.G. Thioredoxin reductase is essential for protection of Neisseria gonorrhoeae against killing by nitric oxide and for bacterial growth during interaction with cervical epithelial cells (2009), J. Infect. Dis., 199, 227-235.
[Banerjee 2009] Banerjee, A.K.; Arora, N.; Murty, U.S. Structural model of the Plasmodium falciparum thioredoxin reductase: a novel target for antimalarial drugs (2009), J. Vector Borne Dis., 46, 171-183.
[Greetham 2009] Greetham, D.; Grant, C.M. Antioxidant activity of the yeast mitochondrial one-Cys peroxiredoxin is dependent on thioredoxin reductase and glutathione in vivo (2009), Mol. Cell. Biol., 29, 3229-3240.
[Kirchsteiger 2009] Kirchsteiger, K.; Pulido, P.; Gonzalez, M.; Cejudo, F.J. NADPH thioredoxin reductase C controls the redox status of chloroplast 2-Cys peroxiredoxins in Arabidopsis thaliana (2009), Mol. Plant, 2, 298-307.
[Perez-Ruiz 2009b] Perez-Ruiz, J.M.; Gonzalez, M.; Spinola, M.C.; Sandalio, L.M.; Cejudo, F.J. The quaternary structure of NADPH thioredoxin reductase C is redox-sensitive (2009), Mol. Plant, 2, 457-467.
[Hondal 2011] Hondal, R.J.; Ruggles, E.L. Differing views of the role of selenium in thioredoxin reductase (2011), Amino Acids, 41, 73-89.
[Tibodeau 2009] Tibodeau, J.; Benson, L.; Isham, C.; Owen, W.; Bible, K. The anticancer agent chaetocin is a competitive substrate and inhibitor of thioredoxin reductase (2009), Antioxid. Redox Signal., 11, 1097-1106.
[Liu 2009] Liu, Z.B.; Shen, X. Thioredoxin reductase 1 upregulates MCP-1 release in human endothelial cells (2009), Biochem. Biophys. Res. Commun., 386, 703-708.
[Holmgren 2010] Holmgren, A.; Lu, J. Thioredoxin and thioredoxin reductase: current research with special reference to human disease (2010), Biochem. Biophys. Res. Commun., 396, 120-124.
[Turanov 2010a] Turanov, A.A.; Kehr, S.; Marino, S.M.; Yoo, M.H.; Carlson, B.A.; Hatfield, D.L.; Gladyshev, V.N. Mammalian thioredoxin reductase 1: roles in redox homoeostasis and characterization of cellular targets (2010), Biochem. J., 430, 285-293.
[Stoner 2009] Stoner, C.S.; Pearson, G.D.; Koc, A.; Merwin, J.R.; Lopez, N.I.; Merrill, G.F. Effect of thioredoxin deletion and p53 cysteine replacement on human p53 activity in wild-type and thioredoxin reductase null yeast (2009), Biochemistry, 48, 9156-9169.
[Damdimopoulou 2009] Damdimopoulou, P.E.; Miranda-Vizuete, A.; Arner, E.S.; Gustafsson, J.A.; Damdimopoulos, A.E. The human thioredoxin reductase-1 splice variant TXNRD1_v3 is an atypical inducer of cytoplasmic filaments and cell membrane filopodia (2009), Biochim. Biophys. Acta, 1793, 1588-1596.